Possible Homo sapiens genes, matched automatically to the figure's text: CRH, CLOCK, NR3C1

Caption: (A) Corticotropin-releasing hormone (CRH) controls the placental “surveillance and response” system so that the fetus can detect threats to survival and adjust its developmental trajectory. The placenta employs an intricate network of sensors to decode signals from the maternal environment and prepare the fetus for postnatal survival. Disruption of these sensors might have detrimental effects on fetal neurodevelopment. The “CRH placental clock” might be part of this surveillance and response system: when stress signals such as cortisol from the maternal environment are detected by the fetal/placental unit, the “placental clock” may adapt by altering rate of synthesis of the “master” stress hormone, CRH. The rapid increase in circulating CRH might initiate mechanisms targeting maternal tissues to regulate myometrial contractile machinery and the onset of labor. In parallel, fetal developmental trajectories are adjusted to accelerate maturation of critical organs such as modification of its nervous system to ensure survival in a potentially hostile environment. (B) Maternal behaviors resulting in decreased hypothalamo-pituitary adrenal (HPA) axis response to stress in adulthood are most likely driven by enhanced feedback sensitivity of CRH to glucocorticoids in the hippocampus. This involves epigenetic modifications of NR3C1, the gene encoding glucocorticoid receptors, in the brain increasing its mRNA expression via mechanisms that promote binding of the transcription factor nerve growth factor-inducible factor A (NGFI-A). This interaction involves a thyroid-hormone-dependent increase in serotonin (5-HT) activity at 5-HT7 receptors and the subsequent activation of cyclic adenosine monophosphate (cAMP) and protein kinase A (PKA) pathway. Hippocampal CRH gene expression is also regulated by maternal care and early life stress through similar epigenetic mechanisms. Similarly, increased histone H3 acetylation and decreased cytosine methylation in the promoter region of CRH gene in hippocampal CA1 layer promote mRNA expression of the neuropeptide. One potential mechanism that enables positive environmental signals (induced by augmented maternal care) to influence transcription of the CRH gene in the offspring hypothalamus involves increased hypothalamic levels of the repressor neuron-restrictive silencer factor (NRSF). NRSF represses the transcription of the CRH gene by binding in the regulatory region of the CRH gene, an epigenetic regulation that persists into adulthood.
Paper: Corticotropin-Releasing Hormone As the Homeostatic Rheostat of Feto-Maternal Symbiosis and Developmental Programming In Utero and Neonatal Life. Viridiana Alcántara-Alonso, et al. Front Endocrinol (Lausanne). 2017;8:161. PMC5504167, F2
Pathway figure: Corticotropin-releasing hormone (CRH) controls the placental “surveillance and response” system so that the fetus can detect threats to survival and adjust its developmental trajectory
